Organism: Homo sapiens
Type: enzyme
EC: 3.5.1.114
Location: Cytoplasm; Peripheral membrane protein; Apical cell membrane
General function: Involved in hydrolase activity, acting on ester bonds
Specific function: Plays an important role in deacetylating mercapturic acids in kidney proximal tubules (By similarity).
Domains: AstE_AspA (PF04952)

Reactions
reaction R00488 (experimental data)
reaction R00526 (experimental data)

Pathways
Alanine, aspartate and glutamate metabolism (map00250); Histidine metabolism (map00340)

Associated metabolites
Acetic acid; Formic acid; L-Aspartic acid (PMID 17139284, 17016423); N-Acetyl-L-aspartic acid; Water; Tridecanoic acid; Myristic acid; Palmitic acid; Heptadecanoyl CoA; Stearic acid; Arachidonic acid; Arachidic acid; Heptadecanoic acid; Pentadecanoic acid; N-Formyl-L-aspartate

Gene Ontology
Biological process: virus-host interaction
Cellular component: apical plasma membrane; cytoplasm
Function: hydrolase activity; catalytic activity; hydrolase activity, acting on ester bonds
Molecular function: aminoacylase activity; hydrolase activity, acting on ester bonds; metal ion binding
Process: metabolic process

References
PMID 15489334, PMID 19486448

Protein: Aspartoacylase-2 (gene ACY3, UniProt Q96HD9, HMDBP00558); also called ACY-3, Acylase III, Aminoacylase-3, HCBP1, Hepatitis C virus core-binding protein 1, HCV core-binding protein 1